EC 2.7.7.73: sulfur carrier protein ThiS adenylyltransferase (BRENDA)
BRENDA pathways: vitamin B1 metabolism
MetaCyc pathways: thiazole component of thiamine diphosphate biosynthesis I; thiazole component of thiamine diphosphate biosynthesis II
KEGG pathways: Thiamine metabolism

Park, J.H.; Dorrestein, P.C.; Zhai, H.; Kinsland, C.; McLafferty, F.W.; Begley, T.P. Biosynthesis of the thiazole moiety of thiamin pyrophosphate (vitamin B1) (2003), Biochemistry, 42, 12430-12438.
Organisms: Bacillus subtilis
Protein: thiF (O31619)
Substrates and products: ATP + [sulfur-carrier protein ThiS] -> diphosphate + adenylyl-[sulfur-carrier protein ThiS]
Cofactors: ATP
Metals and ions: Mg2+ (required)
Function: metabolism (ThiF participates in the biosynthesis of thiazole phosphate)
Cloning: expressed in Escherichia coli BL21(DE3) cells
Purification: Ni-NTA column chromatography
Names used: ThiF

Lehmann, C.; Begley, T.P.; Ealick, S.E. Structure of the Escherichia coli ThiS-ThiF complex, a key component of the sulfur transfer system in thiamin biosynthesis (2006), Biochemistry, 45, 11-19.
Organisms: Escherichia coli
Substrates and products: ATP + [sulfur-carrier protein ThiS] -> diphosphate + adenylyl-[sulfur-carrier protein ThiS] (ThiF catalyzes the adenylation of the carboxy terminus of ThiS and the subsequent displacement of AMP catalyzed by ThiI-persulfide to give a ThiS-ThiI acyl disulfide)
Cofactors: ATP
Metals and ions: Zn2+ (ThiF contains a Zn-sulfur center)
Subunits: homodimer (2 * 27000, calculated from amino acid sequence)
Molecular weight: 27000 Da (2 * 27000, calculated from amino acid sequence)
Crystal structure: in complex with ThiS, hanging drop vapor diffusion method, using 7-8% polyethylene glycol 400, 35 mM calcium chloride, and 100 mM Tris-HCl (pH 7.0-7.3)
Cloning: expressed in Escherichia coli BL834(DE3) cells
Purification: Hi-Trap QFF column chromatography and Superdex 200 gel filtration
Names used: ThiF

Taylor, S.V.; Kelleher, N.L.; Kinsland, C.; Chiu, H.J.; Costello, C.A.; Backstrom, A.D.; McLafferty, F.W.; Begley, T.P. Thiamin biosynthesis in Escherichia coli. Identification of ThiS thiocarboxylate as the immediate sulfur donor in the thiazole formation (1998), J. Biol. Chem., 273, 16555-16560.
Organisms: Escherichia coli
Protein: thiF (P30138)
Natural substrates and products: ATP + [sulfur-carrier protein ThiS] -> diphosphate + adenylyl-[sulfur-carrier protein ThiS] (this reaction is likely to be involved in the activation of ThiS for sulfur transfer from cysteine or from a cysteine-derived sulfur donor)
Cofactors: ATP
Metals and ions: Mg2+ (required)
Cloning: expressed in Escherichia coli BL21(DE3) cells
Purification: ammonium sulfate precipitation, DEAE column chromatography, and Superdex 75 gel filtration
Names used: ThiF

Duda, D.M.; Walden, H.; Sfondouris, J.; Schulman, B.A. Structural analysis of Escherichia coli ThiF (2005), J. Mol. Biol., 349, 774-786.
Organisms: Escherichia coli
Protein: thiF (P30138)
Substrates and products: ATP + [sulfur-carrier protein ThiS] -> diphosphate + adenylyl-[sulfur-carrier protein ThiS] (ThiF catalyzes adenylation of the C terminus of ThiS); ThiF shows no activity with GTP, CTP or TTP as cosubstrates
Cofactors: ATP (ThiF shows strong preference for ATP over GTP, CTP or TTP)
Metals and ions: Mg2+ (required for activity); Zn2+ (each monomer of ThiF binds one zinc atom)
Function: metabolism (ThiF is an enzyme in the biosynthetic cascade for generating the essential cofactor thiamin diphosphate)
Subunits: homodimer (x-ray crystallography)
Crystal structure: ThiF alone and in complex with ATP, hanging drop vapor diffusion method, using 14% (w/v) ammonium acetate, 50 mM MES (pH 6.5), 5 mM dithiothreitol, at 25°C
Cloning: expressed in Escherichia coli BL21(DE3) cells
Purification: glutathione affinity column chromatography, Resource Q column chromatography, and Superdex 200 gel filtration
Names used: ThiF

Xi, J.; Ge, Y.; Kinsland, C.; McLafferty, F.W.; Begley, T.P. Biosynthesis of the thiazole moiety of thiamin in Escherichia coli: identification of an acyldisulfide-linked protein--protein conjugate that is functionally analogous to the ubiquitin/E1 complex (2001), Proc. Natl. Acad. Sci. USA, 98, 8513-8518.
Organisms: Escherichia coli
Protein: thiF (P30138)
Natural substrates and products: ATP + [sulfur-carrier protein ThiS] -> diphosphate + adenylyl-[sulfur-carrier protein ThiS]
Cofactors: ATP
Variants: C184S (inactive, C184S is equally effective in catalyzing the formation of [ThiS]-COSH as the wild type enzyme. Cys184 is directly involved in the crosslinking of ThiF to ThiS but is not essential for the formation of [ThiS]-COSH)
Cloning: expressed in Escherichia coli BL21(DE3) cells
Purification: G-75 Sephadex gel filtration
Names used: ThiF